Complex: SCF(TIR1) ubiquitin ligase complex, variant CUL1-RBX1A-ASK7
Organism: Arabidopsis thaliana
Complex Portal accession: CPX-1520
Also called: CRL1 complex; Cullin-RING Ligase 1 complex; Cullin-RING ubiquitin Ligase 1 complex; Cullin-Really Interesting New Gene E3 Ligase 1; Cullin-RING E3 ubiquitin ligase 1; SCF-TIR1 ubiquitin-ligase complex
Assembly: Heterotetramer

SCF-TIR1 is a member of the SCF (Skp1-Cullin-F-box) E3 ubiquitin ligase family, which catalyse the last step of ubiquitination cascade, promoting transfer of ubiquitin from an E2 enzyme to form a covalent bond with a substrate lysine. It perceives auxin signal and degrades Aux/IAA transcription repressors.

Properties: CUL1 is elongated and functions as a scaffold in the complex. ASK7 binds to the N-terminal region of CUL1 and acts as an adapter recruiting the F-box protein TIR1 which binds to indole-3-acetic acid (IAA) and the substrate, Aux/IAA transcription repressors. RBX1A binds to the C-terminal cullin-homology domain of CUL1 and recruits E2 enzyme. The leucine-rich repeat domain of TIR1 contains an inositol hexakisphosphate co-factor and recognizes auxin and the Aux/IAA polypeptide substrate through a single surface pocket. Anchored to the base of the TIR1 pocket, auxin binds to a partially promiscuous site. Docked on top of auxin, the Aux/IAA substrate peptide occupies the rest of the TIR1 pocket and completely encloses the hormone-binding site. By filling in a hydrophobic cavity at the protein interface, auxin enhances the TIR1-substrate interactions by acting as a molecular glue.

Gene Ontology: response to auxin (GO:0009733); SCF ubiquitin ligase complex (GO:0019005); auxin-activated signaling pathway (GO:0009734)

Components:
1. myo-inositol hexakisphosphate (CHEBI:17401), 1 copy
2. zinc(2+) (CHEBI:29105), 3 copies
3. TIR1 (Protein TRANSPORT INHIBITOR RESPONSE 1, UniProt Q570C0), 1 copy
4. RBX1A (RING-box protein 1a, UniProt Q940X7), 1 copy
5. CUL1 (Cullin-1, UniProt Q94AH6), 1 copy
6. ASK7 (SKP1-like protein 7, UniProt Q9LSY0), 1 copy

Ligands: indole-3-acetic acid (IAA) (CHEBI:16411)
EC: 2.3.2.27
Evidence: biological system reconstruction evidence based on inference from background scientific knowledge used in manual assertion (ECO:0005547)
References: PMID 17410169, PMID 21554755